D-2-Hydroxyisocaproate (cpd02084) in ModelSEED biochemistry

formula C6H11O3, charge -1, mass 131.0; SMILES CC(C)C[C@@H](O)C(=O)[O-]; InChIKey LVRFTAZAXQPQHI-RXMQYKEDSA-M

Synonyms: (2R)-2-hydroxy-4-methylpentanoate; (R)-2-hydroxy-4-methylpentanoate; (R)-2-hydroxyisocaproate; (R)-2-hydroxy-4-methylvalerate; (R)-leucate; D-leucate

KEGG C03264; MetaCyc CPD-17492; ChEBI 55535

Consumed in:
- D-2-Hydroxyisocaproate + 4-methylpentanoyl-CoA <=> (R)-2-hydroxyisocaproyl-CoA + 4-methylpentanoate (rxn42773, EC 2.8.3.24)
- NAD + D-2-Hydroxyisocaproate <=> NADH + H+ + 4MOP (rxn45233, EC 1.1.1.345)
- NADP + D-2-Hydroxyisocaproate <=> NADPH + H+ + 4MOP (rxn47306)